10 reactions in ModelSEED biochemistry, ordered through shared intermediates.

1. RXN-10922.c (rxn21218): O2 + L-Tryptophan => H2O2 + 2-imino-3-(indol-3-yl)propanoate. EC 1.4.3.-, 1.4.3.23
2. unnamed reaction (rxn48071): H2O2 + 2 2-imino-3-(indol-3-yl)propanoate => 2 H2O + N-[2-(carboxylatoamino)-1,2-bis(1H-indol-3-yl)ethyl]carbamate
3. RXN-10924.c (rxn21220): 3 NADH + 2 O2 + 3 H+ + chromopyrrolate => 3 H2O + 3 NAD + 2 CO2 + K-252c
4. RXN-10925.c (rxn21221): dTDP-rhamnose + K-252c <=> H+ + dTDP + K-252d. dG'0 -4.0 +/- 0.7 kcal/mol (eQuilibrator)
5. RXN-10926.c (rxn21222): K-252c + TDP-2-deoxy-5-keto-dihydrostreptose <=> H+ + dTDP + 2-deoxy-5-keto-dihydrostreptosyl-K252c. dG'0 -3.2 +/- 0.7 kcal/mol (eQuilibrator)
6. RXN-10927.c (rxn21223): 2-deoxy-5-keto-dihydrostreptosyl-K252c <=> 2 H+ + K-252b
7. RXN-10928.c (rxn21224): K-252b + Methylated-methyl-acceptors <=> K-252a + Demethylated-methyl-acceptors
8. unnamed reaction (rxn41038): NH3 + H+ + chromopyrrolate => N-[2-(carboxylatoamino)-1,2-bis(1H-indol-3-yl)ethyl]carbamate
9. unnamed reaction (rxn48222): 2 NADH + 2 O2 + 4 H+ + chromopyrrolate => 3 H2O + 2 NAD + 2 CO2 + K-252c
10. unnamed reaction (rxn41774): Acceptor + 2-deoxy-5-keto-dihydrostreptosyl-K252c <=> K-252b + Donor-H2

Name of this MetaCyc pathway: K-252 biosynthesis
Classes: Antibiotic Biosynthesis; Secondary Metabolite Biosynthesis